Pathway: dUMP biosynthesis
Organism: Rickettsia typhi (strain ATCC VR-144 / Wilmington)

Class: Pyrimidine metabolism

Sub-pathway: dUMP from dCTP (dUTP route)
Step 1 of 2: dCTP deaminase, gene dcd (RT0063), UniProt Q68XU3, EC 3.5.4.13
  dCTP + H2O + H(+) = dUTP + NH4(+) [RHEA:22680]
  Evidence for the pathway: by sequence model
Step 2 of 2: Deoxyuridine 5'-triphosphate nucleotidohydrolase, gene dut (RT0387), UniProt Q68WX8, EC 3.6.1.23
  dUTP + H2O = dUMP + diphosphate + H(+) [RHEA:10248]
  Cofactors: Mg(2+)
  Evidence for the pathway: by sequence model
